UMP biosynthesis via de novo pathway in Salinibacter ruber (strain DSM 13855 / M31)

Class: Pyrimidine metabolism

Sub-pathway: (S)-dihydroorotate from bicarbonate
Step 2 of 3: Aspartate carbamoyltransferase catalytic subunit, gene pyrB (SRU_1334), UniProt Q2S2X3, EC 2.1.3.2
  carbamoyl phosphate + L-aspartate = N-carbamoyl-L-aspartate + phosphate + H(+) [RHEA:20013]
  Evidence for the pathway: by sequence model
